N-acetyltransferase
KEGG ortholog K18566
Symbol: thnF, cmmF
EC: 2.3.1.-

[Reactions catalysed]
* Acetyl-CoA + Thienamycin <=> CoA + N-Acetylthienamycin (R10745)
* Acetyl-CoA + Deacetylepithienamycin F <=> CoA + Epithienamycin F (R10746)
* 8-Dehydroxythienamycin + Acetyl-CoA <=> PS-5 + CoA (R13548)

[Pathways]
* Carbapenem biosynthesis (map00332)
* Biosynthesis of secondary metabolites (map01110)

[Cross-references]
* COG: COG0456

[References]
* Freeman MF et al. Four enzymes define the incorporation of coenzyme A in thienamycin biosynthesis. Proc Natl Acad Sci U S A 105:11128-33 (2008) doi:10.1073/pnas.0804500105
* Li R et al. Identification and characterization of the carbapenem MM 4550 and its gene cluster in Streptomyces argenteolus ATCC 11009. Chembiochem 15:320-31 (2014) doi:10.1002/cbic.201300319
